L-tryptophan biosynthesis in Lacticaseibacillus casei (Lactobacillus casei)

Class: Amino-acid biosynthesis

Sub-pathway: L-tryptophan from chorismate
Step 2 of 5: Anthranilate phosphoribosyltransferase, gene trpD, UniProt P17170, EC 2.4.2.18
  N-(5-phospho-beta-D-ribosyl)anthranilate + diphosphate = 5-phospho-alpha-D-ribose 1-diphosphate + anthranilate [RHEA:11768]
  Cofactors: Mg(2+)
  Function: Catalyzes the transfer of the phosphoribosyl group of 5-phosphorylribose-1-pyrophosphate (PRPP) to anthranilate to yield N-(5'-phosphoribosyl)-anthranilate (PRA).
  Evidence for the pathway: by sequence model
Step 3 of 5: N-(5'-phosphoribosyl)anthranilate isomerase, gene trpF, UniProt P17218, EC 5.3.1.24
  N-(5-phospho-beta-D-ribosyl)anthranilate = 1-(2-carboxyphenylamino)-1-deoxy-D-ribulose 5-phosphate [RHEA:21540]
Step 4 of 5: Indole-3-glycerol phosphate synthase, gene trpC, UniProt P17217, EC 4.1.1.48
  1-(2-carboxyphenylamino)-1-deoxy-D-ribulose 5-phosphate + H(+) = (1S,2R)-1-C-(indol-3-yl)glycerol 3-phosphate + CO2 + H2O [RHEA:23476]
Step 5 of 5: Tryptophan synthase alpha chain, gene trpA, UniProt P17166, EC 4.2.1.20
  (1S,2R)-1-C-(indol-3-yl)glycerol 3-phosphate + L-serine = D-glyceraldehyde 3-phosphate + L-tryptophan + H2O [RHEA:10532]
  Function: The alpha subunit is responsible for the aldol cleavage of indoleglycerol phosphate to indole and glyceraldehyde 3-phosphate.
  Evidence for the pathway: by sequence model
Step 5 of 5: Tryptophan synthase beta chain, gene trpB, UniProt P17167, EC 4.2.1.20
  (1S,2R)-1-C-(indol-3-yl)glycerol 3-phosphate + L-serine = D-glyceraldehyde 3-phosphate + L-tryptophan + H2O [RHEA:10532]
  Cofactors: pyridoxal 5'-phosphate
